Organism: Escherichia coli (strain SMS-3-5 / SECEC)

Sub-pathway: phosphatidate from CDP-diacylglycerol
Step 1 of 1: CDP-diacylglycerol pyrophosphatase, gene cdh (EcSMS35_4358), UniProt B1LNM1, EC 3.6.1.26
  a CDP-1,2-diacyl-sn-glycerol + H2O = a 1,2-diacyl-sn-glycero-3-phosphate + CMP + 2 H(+) [RHEA:15221]
  Location: Cell inner membrane; Single-pass membrane protein
  Evidence for the pathway: by sequence model

Pathway: CDP-diacylglycerol degradation (phospholipid metabolism) in Escherichia coli (strain SMS-3-5 / SECEC).
